Biosynthesis of 12-, 14- and 16-membered macrolides

ModelSEED model template for microbial. Each reaction is followed by the functional roles that bring it into a model.

O2 + Abomacetin <=> H2O + Erythromycin E (rxn03808; gapfilling)
S-Adenosyl-homocysteine + H+ + Abomacetin <=> S-Adenosyl-L-methionine + Erythromycin C (rxn03809; conditional)
Erythromycin C + dTDP-L-megosamine <=> H+ + dTDP + Megalomicin A (rxn04367; gapfilling)
H+ + dTDP + 3-O-Mycarosylerythronolide B <=> dTDP-beta-L-mycarose + Erythronolide B (rxn03819; conditional)
dTDP-beta-L-mycarose + Demethyllactenocin <=> H+ + dTDP + Demethylmacrocin (rxn14324; gapfilling)
S-Adenosyl-L-methionine + Demethylmacrocin <=> S-Adenosyl-homocysteine + H+ + Macrocin (rxn02052; conditional)
S-Adenosyl-L-methionine + Macrocin <=> S-Adenosyl-homocysteine + H+ + Tylosin (rxn02051; conditional)
3-O-Mycarosylerythronolide B + dTDP-alpha-D-desosamine <=> H+ + dTDP + Erythromycin D (rxn03820; conditional)
dTDP-L-olivose + Oleandolide <=> H+ + dTDP + L-Olivosyl-oleandolide (rxn04316; gapfilling)
S-Adenosyl-L-methionine + L-Olivosyl-oleandolide <=> S-Adenosyl-homocysteine + H+ + L-Oleandrosyl-oleandolide (rxn04317; conditional)
dTDP-D-desosamine + L-Oleandrosyl-oleandolide <=> H+ + dTDP + Romicil (rxn04318; gapfilling)
dTDP-D-mycaminose + Tylactone <=> H+ + dTDP + 5-O-beta-D-Mycaminosyltylactone (rxn04311; conditional)
3 NADPH + 3 O2 + 3 H+ + 5-O-beta-D-Mycaminosyltylactone => 4 H2O + 3 NADP + 5-O-beta-D-Mycaminosyltylonolide (rxn15616; gapfilling)
dTDP-6-deoxy-D-allose + 5-O-beta-D-Mycaminosyltylonolide <=> H+ + dTDP + Demethyllactenocin (rxn04312; conditional)
dTDP-L-mycarose + Demethyllactenocin <=> H+ + dTDP + Demethylmacrocin (rxn04313; conditional)
dTDP-L-oleandrose + Avermectin B2a aglycone <=> H+ + dTDP + Avermectin B2a monosaccharide (rxn04345; conditional)
dTDP-L-oleandrose + Avermectin B2a monosaccharide <=> H+ + dTDP + Avermectin B2a (rxn04346; conditional)
dTDP-L-oleandrose + Avermectin A2a aglycone <=> H+ + dTDP + Avermectin A2a monosaccharide (rxn04347; conditional)
dTDP-L-oleandrose + Avermectin A2a monosaccharide <=> H+ + dTDP + Avermectin A2a (rxn04348; conditional)
dTDP-L-oleandrose + Avermectin B1a aglycone <=> H+ + dTDP + Avermectin B1a monosaccharide (rxn04349; conditional)
dTDP-L-oleandrose + Avermectin B1a monosaccharide <=> H+ + dTDP + Avermectin B1a (rxn04350; conditional)
dTDP-L-oleandrose + Avermectin A1a aglycone <=> H+ + dTDP + Avermectin A1a monosaccharide (rxn04351; conditional)
dTDP-L-oleandrose + Avermectin A1a monosaccharide <=> H+ + dTDP + Avermectin A1a (rxn04352; conditional)
dTDP-L-oleandrose + Avermectin B2b aglycone <=> H+ + dTDP + Avermectin B2b monosaccharide (rxn04353; conditional)
dTDP-L-oleandrose + Avermectin B2b monosaccharide <=> H+ + dTDP + Avermectin B2b (rxn04354; conditional)
dTDP-L-oleandrose + Avermectin A2b aglycone <=> H+ + dTDP + Avermectin A2b monosaccharide (rxn04355; conditional)
dTDP-L-oleandrose + Avermectin A2b monosaccharide <=> H+ + dTDP + Avermectin A2b (rxn04356; conditional)
dTDP-L-oleandrose + Avermectin B1b aglycone <=> H+ + dTDP + Avermectin B1b monosaccharide (rxn04357; conditional)
dTDP-L-oleandrose + Avermectin B1b monosaccharide <=> H+ + dTDP + Avermectin B1b (rxn04358; conditional)
dTDP-L-oleandrose + Avermectin A1b aglycone <=> H+ + dTDP + Avermectin A1b monosaccharide (rxn04359; conditional)
dTDP-L-oleandrose + Avermectin A1b monosaccharide <=> H+ + dTDP + Avermectin A1b (rxn04360; conditional)
S-Adenosyl-homocysteine + H+ + Erythromycin B <=> S-Adenosyl-L-methionine + Erythromycin D (rxn03821; conditional)
NADPH + H+ + 5-Oxoavermectin ''2a'' aglycone <=> NADP + Avermectin B2a aglycone (rxn04333; gapfilling)
S-Adenosyl-L-methionine + Avermectin B2a aglycone <=> S-Adenosyl-homocysteine + H+ + Avermectin A2a aglycone (rxn04337; conditional)
NADPH + H+ + 5-Oxoavermectin ''1a'' aglycone <=> NADP + Avermectin B1a aglycone (rxn04334; gapfilling)
S-Adenosyl-L-methionine + Avermectin B1a aglycone <=> S-Adenosyl-homocysteine + H+ + Avermectin A1a aglycone (rxn04338; conditional)
NADPH + H+ + 5-Oxoavermectin ''2b'' aglycone <=> NADP + Avermectin B2b aglycone (rxn04335; gapfilling)
S-Adenosyl-L-methionine + Avermectin B2b aglycone <=> S-Adenosyl-homocysteine + H+ + Avermectin A2b aglycone (rxn04339; conditional)
NADPH + H+ + 5-Oxoavermectin ''1b'' aglycone <=> NADP + Avermectin B1b aglycone (rxn04336; gapfilling)
S-Adenosyl-L-methionine + Avermectin B1b aglycone <=> S-Adenosyl-homocysteine + H+ + Avermectin A1b aglycone (rxn04340; conditional)
7 NADPH + 15 H+ + 2 Malonyl-CoA + 5 Methylmalonyl-CoA + Ethylmalonyl-CoA <=> 3 H2O + 7 NADP + 8 CoA + 8 CO2 + Tylactone (rxn15614; gapfilling)
7 NADPH + 15 H+ + 2 Malonyl-CoA + 5 L-methylmalonyl-CoA + Ethylmalonyl-CoA <=> 3 H2O + 7 NADP + 8 CoA + 8 CO2 + Tylactone (rxn15615; gapfilling)
6 NADPH + 13 H+ + Malonyl-CoA + 6 L-methylmalonyl-CoA <=> H2O + 6 NADP + 7 CoA + 7 CO2 + 8,8a-Deoxyoleandolide (rxn15617; gapfilling)
5 NADPH + 11 H+ + Malonyl-CoA + 5 Methylmalonyl-CoA <=> 2 H2O + 5 NADP + 6 CoA + 6 CO2 + 10-Deoxymethynolide (rxn15618; gapfilling)
dTDP-D-desosamine + 10-Deoxymethynolide <=> H+ + dTDP + YC-17 (rxn04321; conditional)
NADPH + O2 + H+ + YC-17 <=> H2O + NADP + Neomethymycin (rxn04323; conditional)
5 NADPH + 11 H+ + Malonyl-CoA + 5 L-methylmalonyl-CoA <=> 2 H2O + 5 NADP + 6 CoA + 6 CO2 + 10-Deoxymethynolide (rxn15619; gapfilling)
5 NADPH + 12 H+ + Malonyl-CoA + 6 Methylmalonyl-CoA <=> 2 H2O + 5 NADP + 7 CoA + 7 CO2 + Narbonolide (rxn15620; gapfilling)
dTDP-D-desosamine + Narbonolide <=> H+ + dTDP + Narbomycin (rxn04322; conditional)
NADPH + O2 + H+ + Narbomycin <=> H2O + NADP + Pikromycin (rxn04325; conditional)
5 NADPH + 12 H+ + Malonyl-CoA + 6 L-methylmalonyl-CoA <=> 2 H2O + 5 NADP + 7 CoA + 7 CO2 + Narbonolide (rxn15621; gapfilling)
NADPH + O2 + H+ + 6-Deoxyerythronolide B <=> H2O + NADP + Erythronolide B (rxn23248; gapfilling)
NADPH + O2 + H+ + YC-17 <=> H2O + NADP + Methymycin (rxn04324; conditional)